# hypothetical protein (PA0732)

Organism: Pseudomonas aeruginosa PAO1
Location: Unknown
Specific function: transferase activity, peptidoglycan L,D-transpeptidase activity, cysteine-type peptidase activity